Reaction: fluoride + phosphoenolpyruvate = 3-Fluoro 2-phospholactate
Not balanced or not checked.
Compounds:
- fluoride (MNXM1092965; chebi:17051), F, charge -1, SMILES [F-]
- phosphoenolpyruvate (MNXM73; chebi:58702), C3H2O6P, charge -3, SMILES C=C(OP(=O)([O-])[O-])C(=O)[O-]
- 3-Fluoro 2-phospholactate (MNXM166169; sabiorkM:23716)

The same reaction in each source database:
- SABIO-RK: 3-Fluoro 2-phospholactate = Phosphoenolpyruvate + HF

Names: phosphopyruvate hydratase
EC numbers: 4.2.1.11 (phosphopyruvate hydratase)
Source identifiers: SABIO-RK 9665
MetaNetX MNXR133892
